Reaction: UDP + GlcNAc-Gal globoside = UDP-N-acetyl-alpha-D-glucosamine + Galactosylgloboside
Not balanced or not checked.
Compounds:
- UDP (MNXM1102128; chebi:58223), C9H11N2O12P2, charge -3, SMILES O=C1C=CN([C@@H]2O[C@H](COP(=O)([O-])OP(=O)([O-])[O-])[C@@H](O)[C@H]2O)C(=O)N1
- GlcNAc-Gal globoside (MNXM164802; biggM:acglcgalgbside_cho)
- UDP-N-acetyl-alpha-D-glucosamine (MNXM1104529; chebi:57705), C17H25N3O17P2, charge -2, SMILES CC(=O)N[C@H]1[C@@H](OP(=O)([O-])OP(=O)([O-])OC[C@H]2O[C@@H](N3C=CC(=O)NC3=O)[C@H](O)[C@@H]2O)O[C@H](CO)[C@@H](O)[C@@H]1O
- Galactosylgloboside (MNXM736131; biggM:galgbside_cho)

The same reaction in each source database:
- BiGG: H+ + UDP C9H11N2O12P2 + GlcNAc-Gal globoside = UDP-N-acetyl-D-glucosamine + Galactosylgloboside

Names: UDP-GlcNAc:betaGal beta-1,3-N-acetylglucosaminyltransferase 3, Golgi apparatus

Source identifiers: BiGG B3GNT34g_cho
MetaNetX MNXR96189
